MNXR137841: [methionine synthase]-methylcob(I)alamin,S-adenosylhomocysteine:NADP+ oxidoreductase

Reaction: 2 S-adenosyl-L-homocysteine (MNXM1102167) + H(+) (MNXM1) + NADP(+) (MNXM5) + 2 [Methionine synthase]-methylcob(I)alamin (MNXM741432) = 2 S-adenosyl-L-methionine (MNXM1363767) + NADPH (MNXM738702) + 2 [Methionine synthase]-cob(I)alamin (MNXM92064)
Mass and charge balanced.
EC numbers: 1.16.1.8 ([methionine synthase] reductase)

The same reaction in each source database:
- ModelSEED rxn13985 ([methionine synthase]-methylcob(I)alamin,S-adenosylhomocysteine:NADP+ oxidoreductase; R05182; [methioninesynthase]-methylcob(I)alamin,S-adenosylhomocysteine:NADP+oxidoreductase): NADPH + 2 S-Adenosyl-L-methionine + 2 [Methionine synthase]-cob(I)alamin = NADP + 2 S-Adenosyl-homocysteine + H+ + 2 [Methionine synthase]-methylcob(I)alamin
